Causal activity model. Organism: Homo sapiens.

1. cytokine activity, enabled by activin A complex (made of INHBA) [PMID 9712365]
   input: ACVR2A [PMID 10746731]
   occurs in: extracellular region [PMID 9712365]
   part of: activin receptor signaling pathway [PMID 9712365]
   directly positively regulates (+) step 2 (ACVR2A activin receptor activity, type II) [PMID 9712365]
2. activin receptor activity, type II, enabled by ACVR2A [PMID 25368322]
   occurs in: plasma membrane [PMID 25368322]
   part of: activin receptor signaling pathway [PMID 12665502]
   directly positively regulates (+) step 3 (ACVR1B activin receptor activity, type I) [PMID 25368322]
3. activin receptor activity, type I, enabled by ACVR1B [PMID 9892009]
   input: SMAD2 [PMID 9892009]; SMAD3 [PMID 9892009]
   occurs in: plasma membrane [PMID 9032295]
   part of: activin receptor signaling pathway [PMID 9892009]
   directly positively regulates (+) step 5 (SMAD2 DNA-binding transcription factor activity) [PMID 9892009]; step 4 (SMAD3 DNA-binding transcription factor activity) [PMID 9892009]
4. DNA-binding transcription factor activity, enabled by SMAD3 [PMID 21947082]
   occurs in: nucleus [PMID 21145499]
   part of: activin receptor signaling pathway [PMID 15150278]
5. DNA-binding transcription factor activity, enabled by SMAD2 [PMID 17438144]
   occurs in: nucleus [PMID 16751101]
   part of: activin receptor signaling pathway [PMID 15150278]

Gene products: ACVR1B, ACVR2A, INHBA, SMAD2, SMAD3

Model: Activin A signaling pathway (Human)